MNXR173996: nitronate monooxygenase

Reaction: nitrite (MNXM107) + acetaldehyde (MNXM75) + [unspecified degradation products] (MNXM9214) = nitroethane (MNXM1364198) + O2 (MNXM735438)
Not balanced or not checked.
EC numbers: 1.13.12.16 (nitronate monooxygenase)

The same reaction in each source database:
- ModelSEED rxn17393 (nitronate monooxygenase; 2-NITROPROPANE-DIOXYGENASE-RXN.c; 2-nitropropane dioxygenase (incorrect); NMO; nitronate:oxygen 2-oxidoreductase (nitrite-forming)): O2 + Ethylnitronate = Acetaldehyde + Nitrite + Unspecified-Degradation-Products
